MNXR159961: Long O-antigen consisting of 25 repeat units group O:44 to lipopolysaccharide ligase

Reaction: Periplasmic lipopolysaccharide group O:44 with a long O antigen polysaccharide + undecaprenyl diphosphate = Periplasmic O antigen group O:44 polysaccharide with a long chain length (25 repeat units) + Core oligosaccharide lipid A
Not balanced or not checked.
Compounds:
- Periplasmic lipopolysaccharide group O:44 with a long O antigen polysaccharide (MNXM1092138; biggM:LPS44__L)
- undecaprenyl diphosphate (MNXM1364680; chebi:53042), C55H92O7P2, charge 0, SMILES CC(C)=CCCC(C)=CCCC(C)=CCCC(C)=CCCC(C)=CCCC(C)=CCCC(C)=CCCC(C)=CCCC(C)=CCCC(C)=CCCC(C)=CCOP(=O)(O)OP(=O)(O)O
- Periplasmic O antigen group O:44 polysaccharide with a long chain length (25 repeat units) (MNXM1092346; biggM:OA44__L)
- Core oligosaccharide lipid A (MNXM47647; biggM:colipa), C176H307N2O100P4, charge -7, SMILES CCCCCCCCCCCCCC(=O)OC(CCCCCCCCCCC)CC(=O)OC1C(NC(=O)CC(CCCCCCCCCCC)OC(=O)CCCCCCCCCCC)C(OCC2OC(OP(=O)([O-])O)C(NC(=O)CC(O)CCCCCCCCCCC)C(OC(=O)CC(O)CCCCCCCCCCC)C2O)OC(COC2(C(=O)[O-])CC(OC3(C(=O)[O-])CC(OC4(C(=O)[O-])CC(O)C(O)C(C(O)CO)O4)C(OC4OC(C)C(O)C(O)C4O)C(C(O)CO)O3)C(OC3OC(C(O)CO)C(OP(=O)([O-])O)C(OC4OC(C(O)COC5OC(C(O)CO)C(O)C(O)C5O)C(OP(=O)([O-])O)C(OC5OC(COC6OC(CO)C(O)C(O)C6O)C(O)C(OC6OC(CO)C(O)C(O)C6OC6OC(COC7OC(C(O)CO)C(O)C(O)C7O)C(O)C(O)C6O)C5O)C4O)C3O)C(C(O)CO)O2)C1OP(=O)([O-])O

The same reaction in each source database:
- BiGG OA44LL (Long O-antigen consisting of 25 repeat units group O:44 to lipopolysaccharide ligase): H+ + Undecaprenyl diphosphate + Periplasmic lipopolysaccharide group O:44 with a long O antigen polysaccharide = Core oligosaccharide lipid A + Periplasmic O antigen group O:44 polysaccharide with a long chain length (25 repeat units)
